HOXD8 (homeobox D8)
Homo sapiens, OmniPath curated transcription factor targets

Targets, with the resources that list them (1):
- CDKN2A (cyclin dependent kinase inhibitor 2A): CollecTRI, DoRothEA, HTRI, HTRIdb; PMID 19340300
